# [3-Methyl-2-oxobutanoate dehydrogenase (2-methylpropanoyl-transferring)]
KEGG compound C04726
Also called: [3-Methyl-2-oxobutanoate dehydrogenase (lipoamide)]

Properties:
* Formula: C4H6N2O3R2

Reactions:
* [3-Methyl-2-oxobutanoate dehydrogenase (2-methylpropanoyl-transferring)] phosphate + H2O <=> [3-Methyl-2-oxobutanoate dehydrogenase (2-methylpropanoyl-transferring)] + Orthophosphate (R03515, EC 3.1.3.52)
* ATP + [3-Methyl-2-oxobutanoate dehydrogenase (2-methylpropanoyl-transferring)] <=> ADP + [3-Methyl-2-oxobutanoate dehydrogenase (2-methylpropanoyl-transferring)] phosphate (R03516, EC 2.7.11.4)

Comment:
* Generic compound in reaction hierarchy
* 3-Methyl-2-oxobutanoate dehydrogenase (ec 1.2.4.4) is inactivated by phosphorylation.
* See

Cross-references:
* PubChem: 7297
